hsa-miR-1226-3p
Mus musculus, miRTarBase

Content: experimentally tested microRNA to target interactions; genes are those of the organism named

Weak evidence from HITS-CLIP聽, PMID 24038734 (1):
Serpine1
